MNXR172072: aldehyde oxidase

Reaction: 8-Oxo-6-deoxypenciclovir + H2O2 = O2 + 6-Deoxypenciclovir + H2O
Not balanced or not checked.
EC numbers: 1.2.3.1 (aldehyde oxidase)

The same reaction in each source database:
- SABIO-RK 14172: H2O + O2 + 6-Deoxypenciclovir = H2O2 + 8-Oxo-6-deoxypenciclovir
